MNXR129466: alcohol dehydrogenase

Reaction: NADH + H(+) + 5beta-pregnan-3,20-dione = 3beta-hydroxy-5beta-pregnane-20-one + NAD(+)
Mass and charge balanced.
Compounds:
- NADH (MNXM10; chebi:57945), C21H27N7O14P2, charge -2, SMILES NC(=O)C1=CN([C@@H]2O[C@H](COP(=O)([O-])OP(=O)([O-])OC[C@H]3O[C@@H](N4C=NC5=C4N=CN=C5N)[C@H](O)[C@@H]3O)[C@@H](O)[C@H]2O)C=CC1
- H(+) (MNXM1; mnx:PROTON), H, charge 1, SMILES [H+]
- 5beta-pregnan-3,20-dione (MNXM729569; chebi:30154), C21H32O2, charge 0, SMILES CC(=O)[C@H]1CC[C@H]2[C@@H]3CC[C@@H]4CC(=O)CC[C@]4(C)[C@H]3CC[C@]12C
- 3beta-hydroxy-5beta-pregnane-20-one (MNXM732060; chebi:16229), C21H34O2, charge 0, SMILES CC(=O)[C@H]1CC[C@H]2[C@@H]3CC[C@@H]4C[C@@H](O)CC[C@]4(C)[C@H]3CC[C@]12C
- NAD(+) (MNXM8; chebi:57540), C21H26N7O14P2, charge -1, SMILES NC(=O)C1=CC=C[N+]([C@@H]2O[C@H](COP(=O)([O-])OP(=O)([O-])OC[C@H]3O[C@@H](N4C=NC5=C4N=CN=C5N)[C@H](O)[C@@H]3O)[C@@H](O)[C@H]2O)=C1
EC numbers: 1.1.1.1 (alcohol dehydrogenase)

The same reaction in each source database:
- SABIO-RK 10130: NAD+ + 3beta-Hydroxy-5beta-pregnane-20-one = NADH + H+ + 5beta-Pregnane-3,20-dione
